Organism: Homo sapiens

Subunits:
Mitogen-activated protein kinase kinase kinase 8 (MAP3K8, UniProt P41279), EC 2.7.11.25. Required for TLR4 activation of the MEK/ERK pathway. Able to activate NF-kappa-B 1 by stimulating proteasome-mediated proteolysis of NF-kappa-B 1/p105. Plays a role in the cell cycle. The longer form has some transforming activity, although it is much weaker than the activated cot oncoprotein
Poly(A) polymerase alpha (PAPOLA, UniProt P51003), EC 2.7.7.19. Polymerase that creates the 3'-poly(A) tail of mRNA's. Also required for the endoribonucleolytic cleavage reaction at some polyadenylation sites. May acquire specificity through interaction with a cleavage and polyadenylation specificity factor (CPSF) at its C-terminus.
Proto-oncogene c-Rel (REL, UniProt Q04864). Proto-oncogene that may play a role in differentiation and lymphopoiesis. NF-kappa-B is a pleiotropic transcription factor which is present in almost all cell types and is involved in many biological processed such as inflammation, immunity, differentiation, cell growth, tumorigenesis and apoptosis. NF-kappa-B is a homo- or heterodimeric complex formed by the Rel-like domain-containing proteins RELA/p65, RELB, NFKB1/p105, NFKB1/p50, REL and NFKB2/p52. The dimers bind at kappa-B sites in the DNA of their target genes and the individual dimers have distinct preferences for different kappa-B sites that they can bind with distinguishable affinity and specificity. Different dimer combinations act as transcriptional activators or repressors, respectively. NF-kappa-B is controlled by various mechanisms of post-translational modification and subcellular compartmentalization as well as by interactions with other cofactors or corepressors. NF-kappa-B complexes are held in the cytoplasm in an inactive state complexed with members of the NF-kappa-B inhibitor (I-kappa-B) family. In a conventional activation pathway, I-kappa-B is phosphorylated by I-kappa-B kinases (IKKs) in response to different activators, subsequently degraded thus liberating the active NF-kappa-B complex which translocates to the nucleus. The NF-kappa-B heterodimer RELA/p65-c-Rel is a transcriptional activator.
Transcription factor p65 (RELA, UniProt Q04206). NF-kappa-B is a pleiotropic transcription factor present in almost all cell types and is the endpoint of a series of signal transduction events that are initiated by a vast array of stimuli related to many biological processes such as inflammation, immunity, differentiation, cell growth, tumorigenesis and apoptosis. NF-kappa-B is a homo- or heterodimeric complex formed by the Rel-like domain-containing proteins RELA/p65, RELB, NFKB1/p105, NFKB1/p50, REL and NFKB2/p52 and the heterodimeric p65-p50 complex appears to be most abundant one. The dimers bind at kappa-B sites in the DNA of their target genes and the individual dimers have distinct preferences for different kappa-B sites that they can bind with distinguishable affinity and specificity. Different dimer combinations act as transcriptional activators or repressors, respectively. NF-kappa-B is controlled by various mechanisms of post-translational modification and subcellular compartmentalization as well as by interactions with other cofactors or corepressors. NF-kappa-B complexes are held in the cytoplasm in an inactive state complexed with members of the NF-kappa-B inhibitor (I-kappa-B) family. In a conventional activation pathway, I-kappa-B is phosphorylated by I-kappa-B kinases (IKKs) in response to different activators, subsequently degraded thus liberating the active NF-kappa-B complex which translocates to the nucleus. NF-kappa-B heterodimeric p65-p50 and p65-c-Rel complexes are transcriptional activators. The NF-kappa-B p65-p65 complex appears to be involved in invasin-mediated activation of IL-8 expression. The inhibitory effect of I-kappa-B upon NF-kappa-B the cytoplasm is exerted primarily through the interaction with p65. p65 shows a weak DNA-binding site which could contribute directly to DNA binding in the NF-kappa-B complex. Associates with chromatin at the NF-kappa-B promoter region via association with DDX1. Essential for cytokine gene expression in T-cells (PubMed:15790681).
TNFAIP3-interacting protein 2 (TNIP2, UniProt Q8NFZ5). Inhibits NF-kappa-B activation by blocking the interaction of RIPK1 with its downstream effector NEMO/IKBKG. Forms a ternary complex with NFKB1 and MAP3K8 but appears to function upstream of MAP3K8 in the TLR4 signaling pathway that regulates MAP3K8 activation. Involved in activation of the MEK/ERK signaling pathway during innate immune response; this function seems to be stimulus- and cell type specific. Required for stability of MAP3K8. Involved in regulation of apoptosis in endothelial cells; promotes TEK agonist-stimulated endothelial survival. May act as transcriptional coactivator when translocated to the nucleus. Enhances CHUK-mediated NF-kappa-B activation involving NF-kappa-B p50-p65 and p50-c-Rel complexes.

Enzyme or complex: REL-MAP3K8-RELA-TNIP2-PAPOLA complex